ERV2 (SGD:S000006241)
GO-CAM causal activity model. Organism: Saccharomyces cerevisiae S288C.

Annotated activities:
- ERV2 has thiol oxidase activity [direct assay: PMID 11313344]
Other statements:
- ERV2 (located in endoplasmic reticulum membrane) [direct assay: PMID 11584268]
- ERV2 (located in fungal-type vacuole membrane) [high throughput direct assay: PMID 26928762]
- ERV2 (located in fungal-type vacuole) [high throughput direct assay: PMID 26928762]